D-sorbitol biosynthesis I in Arabidopsis thaliana
Subsystem of Published model iRS1597, a genome-scale metabolic model of Arabidopsis thaliana. It holds 1 reaction and 1 gene.
The model file names no subsystems; reactions are grouped by the subsystem or pathway that their identifiers have in BiGG, VMH, KEGG or MetaCyc, so a group may be only a fragment of its pathway.

1. D-Sorbitol 6-phosphate:NADP+ 1-oxidoreductase
   NADPH + H+ + D-Glucose 6-phosphate <=> NADP+ + Sorbitol 6-phosphate  (cytoplasm)
   Genes: AT2G21260